MNXR114538: validoxylamine A 7'-phosphate phosphatase

Reaction: validoxylamine A (MNXM13249) + phosphate (MNXM9) = validoxylamine A 7'-phosphate (MNXM162438) + H2O (WATER)
Mass and charge balanced.
Compounds:
- validoxylamine A (MNXM13249; chebi:111505), C14H26NO8, charge 1, SMILES OCC1=C[C@H]([NH2+][C@H]2C[C@H](CO)[C@@H](O)[C@H](O)[C@H]2O)[C@H](O)[C@@H](O)[C@@H]1O
- phosphate (MNXM9; chebi:43474), HO4P, charge -2, SMILES [H]OP(=O)([O-])[O-]
- validoxylamine A 7'-phosphate (MNXM162438; chebi:111504), C14H25NO11P, charge -1, SMILES O=P([O-])([O-])OC[C@H]1C[C@H]([NH2+][C@H]2C=C(CO)[C@@H](O)[C@H](O)[C@H]2O)[C@H](O)[C@@H](O)[C@@H]1O
- H2O (WATER; mnx:WATER), H2O, charge 0, SMILES [H]O[H]
EC numbers: 3.1.3.101 (validoxylamine A 7'-phosphate phosphatase)

The same reaction in each source database:
- KEGG R11240: Validoxylamine A 7'-phosphate + H2O <=> Validoxylamine A + Orthophosphate
- MetaCyc RXN-17380: validoxylamine A 7'-phosphate + H2O => validoxylamine A + phosphate
- Rhea 49400: validoxylamine A 7'-phosphate + H2O = validoxylamine A + phosphate
- ModelSEED rxn44350: H2O + validoxylamine A 7'-phosphate = Phosphate + validoxylamine A
